phenothiazine
Homo sapiens, Comparative Toxicogenomics Database, MeSH C031637

Phenothiazine analog affects the localization of protein:
- AR (PMID 17606915)

Phenothiazine results in decreased activity of protein:
- KCNH2 (PMID 28551711)

Interactions in context:
- phenothiazine analog binds to and results in decreased activity of AR protein (PMID 17606915)
- phenothiazine inhibits the reaction [[6-fluorotestosterone co-treated with Norgestrel] binds to and results in increased activity of AR protein] (PMID 33049310)
- phenothiazine inhibits the reaction [BRD4 protein binds to MED1 protein] (PMID 26735014)
- phenothiazine binds to and results in increased activity of ESR1 protein (PMID 33049310)
- phenothiazine binds to and results in increased activity of ESR2 protein (PMID 33049310)
- phenothiazine analog affects the reaction [Dihydrotestosterone results in increased expression of KLK3 protein] (PMID 17606915)
- phenothiazine binds to and results in increased activity of NR1I2 protein (PMID 33049310)
- phenothiazine binds to and results in increased activity of PPARG protein (PMID 33049310)

Effects on cell and tissue processes:
- phenothiazine results in increased positive regulation of cell death, in Hep G2 Cells (PMID 22524704)
- [Halothane co-treated with phenothiazine] results in decreased vasoconstriction, in Blood Vessels (PMID 557921)
